Pathway figure: Metabolic Pathways as a Novel Landscape in Pancreatic Ductal Adenocarcinoma
Paper: Metabolic Pathways as a Novel Landscape in Pancreatic Ductal Adenocarcinoma. Ahmad Ali, et al. Cancers (Basel). 2022 Aug;14(15):3799. PMC9367608, F1
Automatic matches of the figure's words to Homo sapiens gene names (unchecked): GOT2, FASN, HK2, G6PD, LDHA
Automatic matches of the figure's words to Mus musculus gene names (unchecked): Got2, Fasn, Hk2, Ldha, Pscs

Caption: Metabolic landscape in PDAC. (1) To promote glucose uptake in PDAC cells, KRAS and HIF1 upregulate the GLUT family of genes and other genes associated with glycolysis. While a portion of the glycolytic cascade is used to fuel oxidative phosphorylation and the production of ATP, or alternatively to promote lactate, which helps to create an acidic microenvironment, another branch of the process is directed toward the PPP pathway to provide precursors for nucleotide and amino acid biosynthesis. (2) Cellular redox homeostasis and energy generation are both regulated by amino acid metabolism. Glutamine is transformed into glutamate and aspartate, which are then transported to the mitochondria to maintain redox balance. (3) Citrate is shuttled from the mitochondria into the cytoplasm to stimulate the de novo lipid synthesis pathway, and at the same time, redox processes are balanced by NADPH–NADP+ conversion. This process activates the lipid synthesis pathway. In addition, exogenous lipid intake is boosted to meet the need for nutrients for rapid proliferation. (4) Different metabolites/nutrients, such as Ala and Pro, generated from collagen degradation or PSC secretion and transformed into pyruvate, are supplied to PDAC cells by the tumor microenvironment.
